LUG1 (SGD:S000004344)
GO-CAM causal activity model. Organism: Saccharomyces cerevisiae S288C.

Annotated activities:
- LUG1 has no recorded molecular function [GO_REF:0000015]
- LUG1 has no recorded biological process [GO_REF:0000015]
Other statements:
- LUG1 (part of SCF ubiquitin ligase complex) [PMID 11283612]